VAX1: pathway-derived functional interactions
Reactome functional interaction network. Organism: Homo sapiens.

- VAX1 is acted on by [expression control] CTBP2, SUZ12.